Text mining of the figure suggests these Homo sapiens genes: BAX, CGAS, IRF3, CDC20, BUB3, PIDD1, OMP
Text mining of the figure suggests these Mus musculus genes: Bax, Cgas, Irf3, Cdc20, Bub3, mn, Pidd1, Mp, Omp

Caption: (A) The dsDNA immune sensor cGAS, found associated with chromatin in mitosis, can synthesize a second messenger cyclic AMP/GMP from ATP and GTP that activates an ER‐resident signaling molecule, stimulator of interferon genes (STING). STING can trigger the activation of transcription factors, including the interferon response factor (IRF)3 and NF‐κB, leading to the production type I interferons, IFN, as well as a set of inflammatory cytokines and chemokines to alert the immune system and neighboring cells. A non‐transcriptional cell death activating function of IRF3 at mitochondria may contribute to mitotic cell death directly. Moreover, mitochondrial outer membrane permeabilization in a minority of mitochondria (miMOMP), frequently seen during mitotic arrest, could lead to NF‐κB‐driven inflammation when caspase activation is impaired while released mitochondrial (mt)DNA could lead to STING‐dependent IFN production. (B) Errors in mitosis that lead to micronucleation in the next G1‐phase, such as chromosome missegregation or slippage, alert the immune system via recruiting the cGAS/STING signaling pathway, described above. cGAS enters micronuclei upon lamin breakdown, binds to nucleosomal chromatin, and produces the second messenger cGAMP for STING activation and IFN signaling. Cytokinesis failure that does not lead to micronucleation, yet tetraploidy, may engage pro‐inflammatory signaling via the activation of the so‐called NEMO–PIDDosome complex, leading to NF‐κB activation.
Paper: Perturbing mitosis for anti‐cancer therapy: is cell death the only answer?. Manuel Haschka, et al. EMBO Rep. 2018 Mar;19(3):e45440. PMC5836099, F5
Pathway figure: Mitotic arrest and slippage in inflammation and immunity
